Organism: Homo sapiens

Receptors in cell-cell communication lists:
1. HTR1A (5-hydroxytryptamine receptor 1A): listed by CellChatDB v2; 5-HT signalling; non-protein signaling; PMID 23328530
2. HTR1B (5-hydroxytryptamine receptor 1B): listed by CellChatDB v2; 5-HT signalling; non-protein signaling; PMID 23328530
3. HTR1D (5-hydroxytryptamine receptor 1D): listed by CellChatDB v2; 5-HT signalling; non-protein signaling; PMID 23328530
4. HTR1E (5-hydroxytryptamine receptor 1E): listed by CellChatDB v2; 5-HT signalling; non-protein signaling; PMID 23328530
5. HTR1F (5-hydroxytryptamine receptor 1F): listed by CellChatDB v2; 5-HT signalling; non-protein signaling; PMID 23328530
6. HTR2A (5-hydroxytryptamine receptor 2A): listed by CellChatDB v2; 5-HT signalling; non-protein signaling; PMID 23328530
7. HTR2B (5-hydroxytryptamine receptor 2B): listed by CellChatDB v2; 5-HT signalling; non-protein signaling; PMID 23328530
8. HTR2C (5-hydroxytryptamine receptor 2C): listed by CellChatDB v2; 5-HT signalling; non-protein signaling; PMID 23328530
9. HTR3A+HTR3B+HTR3C+HTR3D+HTR3E: listed by CellChatDB v2; 5-HT signalling; non-protein signaling; PMID 23328530
10. HTR4 (5-hydroxytryptamine receptor 4): listed by CellChatDB v2; 5-HT signalling; non-protein signaling; PMID 23328530
11. HTR5A (5-hydroxytryptamine receptor 5A): listed by CellChatDB v2; 5-HT signalling; non-protein signaling; PMID 23328530
12. HTR6 (5-hydroxytryptamine receptor 6): listed by CellChatDB v2; 5-HT signalling; non-protein signaling; PMID 23328530
13. HTR7 (5-hydroxytryptamine receptor 7): listed by CellChatDB v2; 5-HT signalling; non-protein signaling; PMID 23328530

Ligand: TPH2+SLC6A4